Organism: Homo sapiens
Source: CORUM
Purification: coimmunoprecipitation
Reference: PMID 10837471

Subunits (3):
- CDH1 (cadherin 1): Cadherin-1
- ITGAE (integrin subunit alpha E): Integrin alpha-E
- ITGB7 (integrin subunit beta 7): Integrin beta-7

Complex: ITGAE-ITGB7-CDH1 complex
Synonyms: integrin complex
Functions: protein-containing complex assembly
